Reaction: Ceramide (homo sapiens) (MNXM1103817) + phosphate (MNXM9) = an N-acylsphing-4-enine 1-phosphate (MNXM741442) + H2O (WATER)
Not balanced or not checked.
Compounds:
- Ceramide (homo sapiens) (MNXM1103817; biggM:crm_hs), C19H36NO3*, charge 0, SMILES [*]C(=O)N[C@@H](CO)[C@H](O)/C=C/CCCCCCCCCCCCC
- phosphate (MNXM9; chebi:43474), HO4P, charge -2, SMILES [H]OP(=O)([O-])[O-]
- an N-acylsphing-4-enine 1-phosphate (MNXM741442; chebi:57674), C19H35NO6P*, charge -2, SMILES [*]C(=O)N[C@@H](COP(=O)([O-])[O-])[C@H](O)/C=C/CCCCCCCCCCCCC
- H2O (WATER; mnx:WATER), H2O, charge 0, SMILES [H]O[H]

The same reaction in each source database:
- BiGG: Phosphate + Ceramide (homo sapiens) = H2O H2O + Ceramide 1-phosphate

Names: Phosphatidate Phosphatase

Source identifiers: BiGG HMR_0767
MetaNetX MNXR190014
